Reactions with no subsystem in Pseudomonas aeruginosa PAO1 (part 2 of 2)
Subsystem of Published model iMO1056, a genome-scale metabolic model of Pseudomonas aeruginosa PAO1. It holds 261 reactions and 303 genes.

reaction | equation | compartment | EC | gene rule | PMID
HHQ synthesis | 3-Oxodecanoyl-[acyl-carrier protein] + Anthranilate + H+ → acyl carrier protein + CO2 + H2O + 2-heptyl-4-quinolone | cytosol | - | pqsA [PA0996] and pqsB [PA0997] and pqsC [PA0998] and pqsD [PA0999] | -
probable FAD-dependent monooxygenase | FADH2 + 2-heptyl-4-quinolone + O2 → FAD + H2O + 2-heptyl-3-hydroxy-4-quinolone | cytosol | - | pqsH [PA2587] | -
N-butyryl-L-homoserine lactone synthase | S-Adenosyl-L-methionine + Butyryl-[acyl-carrier protein] → 5-Methylthioadenosine + acyl carrier protein + H+ + N-butyryl-L-homoserine lactone | cytosol | - | rhlI [PA3476] | -
C4-homoserine lactone acylase | H2O + N-butyryl-L-homoserine lactone → Butyrate + H+ + homoserine lactone | cytosol | - | pvdQ [PA2385] | -
adenosylcobyric acid synthase | Adenosyl cobyrinate diamide + 4 ATP + 4 L-Glutamine + 4 H2O → adenosyl-cobyric acid + 4 ADP + 4 L-Glutamate + 4 H+ + 4 Phosphate | cytosol | - | cobQ [PA1277] | -
phenazine-1-carboxylic acid synthesis, step 1 | Chorismate + L-Glutamine → 2-amino-2-deoxyisochorismic acid + L-Glutamate | cytosol | - | phzE1 [PA4214] or phzE2 [PA1903] | -
phenazine-1-carboxylic acid synthesis, step 2 | 2-amino-2-deoxyisochorismic acid + H2O → trans-2,3-dihydro-3-hydroxyanthranilic acid + H+ + Pyruvate | cytosol | - | phzD1 [PA4213] or phzD2 [PA1902] | -
phenazine-1-carboxylic acid synthesis, step 3 | 2 trans-2,3-dihydro-3-hydroxyanthranilic acid → CO2 + 2 H2O + 4 H+ + phenazine-1-carboxylic acid | cytosol | - | (phzA2 [PA1899] and phzB2 [PA1900] and phzC2 [PA1901] and phzF2 [PA1904] and phzG2 [PA1905]) or (phzA1 [PA4210] and phzB1 [PA4211] and phzC1 [PA4212] and phzF1 [PA4215] and phzG1 [PA4216]) | -
1-hydroxyphenazine synthase | H+ + NADH + O2 + phenazine-1-carboxylic acid → 1-hydroxyphenazine + CO2 + H2O + NAD+ | cytosol | - | phzS [PA4217] | -
probable phenazine-specific methyltransferase | S-Adenosyl-L-methionine + phenazine-1-carboxylic acid → 5-methylphenazine-1-carboxylic acid betaine + S-Adenosyl-L-homocysteine | cytosol | - | phzM [PA4209] | -
pyocyanin synthesis | 5-methylphenazine-1-carboxylic acid betaine + H+ + NADH + O2 → CO2 + H2O + NAD+ + pyocyanin | cytosol | - | phzS [PA4217] | -
phenazine-1-carboxamide synthetase | ATP + L-Glutamine + H2O + phenazine-1-carboxylic acid → AMP + L-Glutamate + 2 H+ + phenazine-1-carboxamide + Diphosphate | cytosol | - | phzH [PA0051] | -
agmatine deiminase | Agmatine + H2O → N-Carbamoylputrescine + H+ + Ammonia | cytosol | - | aguA [PA0292] | -
N-carbamoylputrescine amidohydrolase | N-Carbamoylputrescine + H2O + H+ → CO2 + Ammonia + Putrescine | cytosol | - | aguB [PA0293] | -
acetohydroxy acid isomeroreductase | (S)-2-Acetolactate + H+ + NADPH → (R)-2,3-Dihydroxy-3-methylbutanoate + NADP+ | cytosol | - | ilvC [PA4694] | -
Poly(beta-d-mannuronate) lyase precursor | 2 GDP-D-mannuronate → Alginate + 2 GDP | cytosol | - | alg44 [PA3542] and alg8 [PA3541] | -
alginate-c5-mannuronan-epimerase | Alginate → Epimerized Alginate Dimer | cytosol | - | algG [PA3545] and algK [PA3543] and algX [PA3546] | -
alginate o-acetyltransferase | Acetyl-ACP + Epimerized Alginate Dimer → acyl carrier protein + Acetylated Alginate | cytosol | - | algF [PA3550] and algI [PA3548] and algJ [PA3549] | -
anthranilate synthase | Chorismate + L-Glutamine → Anthranilate + L-Glutamate + H+ + Pyruvate | cytosol | - | (phnA [PA1001] and phnB [PA1002]) or (trpE [PA0609] and trpG [PA0649]) | -
Ap4A hydrolase, reversible | P1,P4-Bis(5'-adenosyl) tetraphosphate + H2O ⇌ 2 ADP + 2 H+ | cytosol | - | apaH [PA0590] | -
arginine deiminase | L-Arginine + H2O ⇌ L-Citrulline + H+ + Ammonia | cytosol | - | arcA [PA5171] | -
arsenate reductase | Arsenate + glutaredoxin (reduced) ⇌ Arsenite + glutaredoxin (disulfide) | cytosol | - | PA0950 | -
L-aspartate oxidase | L-Aspartate + Dihydroxyacetone phosphate + FAD → FADH2 + 2 H2O + H+ + Phosphate + Quinolinate | cytosol | - | nadA [PA1004] and nadB [PA0761] | -
betaine-aldehyde dehydrogenase | Betaine aldehyde + H2O + NAD+ → Glycine betaine + 2 H+ + NADH | cytosol | - | PA4073 or PA5312 or PA1027 or PA3504 or PA4189 or betB [PA5373] or PA0219 or exaC [PA1984] or PA4022 or PA4899 or PA2125 | -
Benzoate dioxygenase (complex) | Benzoate + 2 H+ + NADH + O2 → cis-1,2-dihydroxycyclohexa-3,5-diene-1-carboxylate + NAD+ | cytosol | - | xylX [PA2518] and xylY [PA2517] and xylZ [PA2516] | -
benzoylformate decarboxylase | alpha-Oxo-benzeneacetic acid ⇌ Benzaldehyde + CO2 | cytosol | - | mdlC [PA4901] | -
(R,R)-butanediol dehydrogenase | (R,R)-2,3-Butanediol + NAD+ ⇌ (R)-Acetoin + H+ + NADH | cytosol | - | PA4153 | -
Biotin:CoA ligase (AMP-forming) | ATP + Biotin + H+ → Biotinyl-5'-AMP + Diphosphate | cytosol | - | birA [PA4280] | -
Catechol 1,2-dioxygenase | Catechol + O2 → cis,cis-muconate | cytosol | - | catA [PA2507] | -
Muconate cycloisomerase | 2,5-Dihydro-5-oxofuran-2-acetate ⇌ H+ + cis,cis-Hexadienedioate | cytosol | - | catB [PA2509] | -
Muconolactone delta-isomerase | 2,5-Dihydro-5-oxofuran-2-acetate ⇌ 5-Oxo-4,5-dihydrofuran-2-acetate | cytosol | - | catC [PA2508] | -
4-carboxymuconolactone decarboxylase | 2-Carboxy-2,5-dihydro-5-oxofuran-2-acetate + H+ ⇌ 5-Oxo-4,5-dihydrofuran-2-acetate + CO2 | cytosol | - | pcaC [PA0232] or PA4486 | -
3-oxoadipate enol-lactonase | 5-Oxo-4,5-dihydrofuran-2-acetate + H2O ⇌ 3-Oxoadipate + H+ | cytosol | - | pcaD [PA0231] | -
Carbamate kinase | ATP + CO2 + Ammonium → ADP + Carbamoyl phosphate + 2 H+ | cytosol | - | arcC [PA5173] | -
Oxygen Independent coproporphyrinogen-III oxidase | 2 S-Adenosyl-L-methionine + Coproporphyrinogen III + 2 ferrodoxin (oxidized form 4:2) + 2 NADPH → 2 CO2 + 2 5'-Deoxyadenosine + 2 ferrodoxin (reduced form 4:2) + 2 H+ + 2 L-Methionine + 2 NADP+ + Protoporphyrinogen IX | cytosol | - | hemN [PA1546] | -
protoporphyrinogen oxidase anaerobic | Protoporphyrinogen IX → 6 H+ + Protoporphyrin | cytosol | - | - | -
cytochrome-c peroxidase | 2 Ferrocytochrome c + Hydrogen peroxide + 2 H+ → 2 Ferricytochrome c + 2 H2O | cytosol | - | ccpR [PA4587] | -
dGTPase | dGTP + H2O → Deoxyguanosine + Inorganic triphosphate | cytosol | - | dgt [PA1124] or PA3043 | -
dihydrofolate reductase (irreversible) | 7,8-Dihydrofolate + H+ + NADPH → NADP+ + 5,6,7,8-Tetrahydrofolate | cytosol | - | folA [PA0350] | -
Dehydrogluconokinase | 2-Dehydro-D-gluconate + ATP → 6-Phospho-2-dehydro-D-gluconate + ADP + H+ | cytosol | - | PA2261 | -
Phosphogluconate 2-dehydrogenase | 6-Phospho-2-dehydro-D-gluconate + H+ + NADPH → 6-Phospho-D-gluconate + NADP+ | cytosol | - | PA2263 | -
phosphogluconate dehydrogenase | 6-Phospho-D-gluconate + NADP+ → CO2 + NADPH + D-Ribulose 5-phosphate | cytosol | - | PA0743 | -
phosphogluconate dehydratase | 6-Phospho-D-gluconate → 2-Dehydro-3-deoxy-D-gluconate 6-phosphate + H2O | cytosol | - | edd [PA3194] | -
3-dehydroquinate dehydratase | 3-Dehydroquinate ⇌ 3-Dehydroshikimate + H2O | cytosol | - | aroQ1 [PA4846] or aroQ2 [PA0245] | -
shikimate dehydrogenase | 3-Dehydroshikimate + H+ + NADPH ⇌ NADP+ + Shikimate | cytosol | - | aroE [PA0025] | -
Diamine oxidase | 1,5-Diaminopentane + O2 → Hydrogen peroxide + H+ + Ammonium + I-piperideine | cytosol | - | - | -
delta-aminovalerate synthesis | 2 H2O + I-piperideine → delta-aminovalerate | cytosol | - | - | -
dihydropyrimidinase | 5,6-dihydrouracil + H2O ⇌ N-Carbamoyl-beta-alanine + H+ | cytosol | - | dht [PA0441] | -
3-deoxy-manno-octulosonate cytidylyltransferase | CTP + 3-Deoxy-D-manno-2-octulosonate → CMP-3-deoxy-D-manno-octulosonate + Diphosphate | cytosol | - | kdsB [PA2979] | -
Enoyl-CoA hydratase | (S)-3-Hydroxyacyl-CoA ⇌ H2O + trans-2-enoyl-CoA | cytosol | - | faoA [PA3014] or PA1737 | -
enolase-phosphatase E-1 | 2,3-diketo5-methylthio-1-phosphopentane + H2O → 1,2-dihydroxy-3-keto-5-methylthiopentene + 2 H+ + Phosphate | cytosol | - | masA [PA1685] | -
fructose-1-phosphate kinase | ATP + D-Fructose 1-phosphate → ADP + D-Fructose 1,6-bisphosphate + H+ | cytosol | - | fruK [PA3561] | -
formimidoylglutamate deiminase | N-Formimidoyl-L-glutamate + H2O ⇌ N-Formyl-L-glutamate + H+ + Ammonia | cytosol | - | PA5106 | -
glucose 6-phosphate dehydrogenase | D-Glucose 6-phosphate + NADP+ ⇌ 6-phospho-D-glucono-1,5-lactone + H+ + NADPH | cytosol | - | zwf [PA3183] or PA5439 | -
glyceraldehyde-3-phosphate dehydrogenase (NADP) | Glyceraldehyde 3-phosphate + H2O + NADP+ → 3-Phospho-D-glycerate + 2 H+ + NADPH | cytosol | - | PA2323 or PA3001 | -
guanosine-3',5'-bis(diphosphate) 3'-pyrophosphohydrolase | Guanosine 3',5'-bis(diphosphate) + H2O → GDP + Diphosphate | cytosol | - | spoT [PA5338] | -
GDPmannose 4,6-dehydratase | GDP-D-mannose → GDP-4-dehydro-6-deoxy-D-mannose + H2O | cytosol | - | gmd [PA5453] | -
GDP-4-dehydro-6-deoxy-D-mannose reductase | GDP-D-rhamnose + NADP+ ⇌ GDP-4-dehydro-6-deoxy-D-mannose + 3 H+ + NADPH | cytosol | - | rmd [PA5454] | -
glycine oxidase, sarcosine | H2O + O2 + Sarcosine → Glyoxylate + Hydrogen peroxide + Methylamine | cytosol | - | PA1028 or PA1489 or PA1918 or dauA [PA3863] or PA4548 or PA1565 or PA3424 or PA5145 or PA2776 or PA0534 or PA1267 or PA1567 or PA3456 or PA5309 or hcnC [PA2195] | -
guanidinobutyrase | 4-Guanidinobutanoate + H2O ⇌ 4-Aminobutanoate + Urea | cytosol | - | gbuA [PA1421] | -
urease | H2O + 2 H+ + Urea → CO2 + 2 Ammonium | cytosol | - | ureC [PA4868] or (ureA [PA4865] and ureB [PA4867]) | -
guanine deaminase | Guanine + H2O ⇌ Ammonia + Xanthine | cytosol | - | PA1521 or PA0134 | -
xanthine dehydrogenase | H2O + NAD+ + Xanthine → H+ + NADH + Urate | cytosol | - | xdhA [PA1524] or xdhB [PA1523] | -
Hydrogenobyrinate a,c diamide synthase | 2 ATP + 2 L-Glutamine + H2O + Hydrogenobyrinate → 2 ADP + 2 L-Glutamate + H+ + Hydrogenobyrinate a,c diamide + Diphosphate | cytosol | - | cobB [PA1273] | -
hydrogenobyrinic acid a,c-diamide cobaltochelatase | ATP + Co2+ + H2O + Hydrogenobyrinate a,c diamide + NADH → ADP + Cob(II)yrinate a,c diamide + H+ + NAD+ + Phosphate | cytosol | - | PA1923 or cobN [PA2944] | -
histidase | L-Histidine ⇌ Ammonium + Urocanate | cytosol | - | hutH [PA5098] or PA5093 | -
4-hydroxyphenylpyruvate dioxygenase | 3-(4-Hydroxyphenyl)pyruvate + O2 → CO2 + Homogentisate | cytosol | - | PA0242 or hpd [PA0865] | -
homogentisate 1,2-dioxygenase | Homogentisate + O2 → 4-Maleylacetoacetate + H+ | cytosol | - | hmgA [PA2009] | -
maleylacetoacetate isomerase | 4-Maleylacetoacetate → 4-Fumarylacetoacetate | cytosol | - | PA1655 or maiA [PA2007] or PA2473 or PA3035 | -
fumarylacetoacetase | 4-Fumarylacetoacetate + H2O → Acetoacetate + Fumarate + H+ | cytosol | - | fahA [PA2008] | -
3-isopropylmalate dehydrogenase 2 | 3-Carboxy-2-hydroxy-4-methylpentanoate + NAD+ → 4-Methyl-2-oxopentanoate + CO2 + NADH | cytosol | - | leuB [PA3118] | -
3-methyl-2-oxobutanoate dehydrogenase (2-methylpropanoyl-transferring). | 4-Methyl-2-oxopentanoate + H+ + Lipoamide → S-(3-Methylbutanoyl)-dihydrolipoamide + CO2 | cytosol | - | bkdA1 [PA2247] | -
S-(3-Methylbutanoyl)-dihydrolipoamide | S-(3-Methylbutanoyl)-dihydrolipoamide + CoA → Dihydrolipoamide + Isovaleryl-CoA | cytosol | - | sucB [PA1586] | -
pyruvate dehydrogenase (dihydrolipoamide dehydrogenase) | Dihydrolipoamide + NAD+ → H+ + Lipoamide + NADH | cytosol | - | lpdG [PA1587] | -
3-Methyl-2-oxopentanoate:lipoamide oxidoreductase(decarboxylating and acceptor-2-methylpropanoylating) | (S)-3-Methyl-2-oxopentanoate + H+ + Lipoamide → S-(2-Methylbutanoyl)-dihydrolipoamide + CO2 | cytosol | - | bkdA1 [PA2247] | -
S-(2-Methylbutanoyl)-dihydrolipoamide | S-(2-Methylbutanoyl)-dihydrolipoamide + CoA → 2-Methylbutanoyl-CoA + Dihydrolipoamide | cytosol | - | sucB [PA1586] | -
Acyl-CoA dehydrogenase (2-Methylbutanoyl - trans-2-methylbut) | 2-Methylbutanoyl-CoA + FAD ⇌ trans-2-Methylbut-2-enoyl-CoA + FADH2 | cytosol | - | PA0879 | -
ketol-acid reductoisomerase (2-Aceto-2-hydroxybutanoate) | (S)-2-Aceto-2-hydroxybutanoate + H+ + NADPH → (R)-2,3-Dihydroxy-3-methylpentanoate + NADP+ | cytosol | - | ilvC [PA4694] | -
kynureninase | H2O + L-Kynurenine → L-Alanine + Anthranilate | cytosol | - | kynU [PA2080] | -
lactaldehyde dehydrogenase | H2O + L-Lactaldehyde + NAD+ ⇌ 2 H+ + L-Lactate + NADH | cytosol | - | adhC [PA3629] or PA5312 or PA0219 | -
L-Lactate dehydrogenase (ubiquinone) | L-Lactate + Ubiquinone-8 → Pyruvate + Ubiquinol-8 | cytosol | - | lldD [PA4771] or lldA [PA2382] | -
malonate decarboxylase | H+ + Malonate → Acetate + CO2 | cytosol | - | mdcA [PA0208] and mdcC [PA0210] and mdcD [PA0211] and mdcE [PA0212] | -
Methylcrotonoyl-CoA carboxylase | 3-Methylbut-2-enoyl-CoA + ATP + Bicarbonate → 3-Methylglutaconyl-CoA + ADP + H+ + Phosphate | cytosol | - | liuB [PA2014] and liuD [PA2012] | -
Hexadecanoyl-[acyl-carrier-protein]:malonyl-[acyl-carrier-protein]  C-acyltransferase | H+ + Malonyl-[acyl-carrier protein] + Palmitoyl-ACP (n-C16:0ACP) → 3-Oxooctadecanoyl-[acp] + acyl carrier protein + CO2 | cytosol | - | fabB [PA1609] | -
(3R)-3-Hydroxyoctadecanoyl-[acyl-carrier-protein]:NADP+ oxidoreductase | 3-Oxooctadecanoyl-[acp] + H+ + NADPH → (3R)-3-Hydroxyoctadecanoyl-[acyl-carrier protein] + NADP+ | cytosol | - | fabG [PA2967] | -
(3R)-3-Hydroxyoctadecanoyl-[acyl-carrier-protein] hydro-lyase | (3R)-3-Hydroxyoctadecanoyl-[acyl-carrier protein] → trans-Octadec-2-enoyl-[acyl-carrier-protein] + H2O | cytosol | - | fabA [PA1610] or fabZ [PA3645] | -
Octadecanoyl-[acyl-carrier protein]:malonyl-CoA  C-acyltransferase | trans-Octadec-2-enoyl-[acyl-carrier-protein] + H+ + NADH → NAD+ + Octadecanoyl-ACP (n-C18:0ACP) | cytosol | - | fabI [PA1806] | -
malic enzyme (NAD) | L-Malate + NAD+ → CO2 + NADH + Pyruvate | cytosol | - | PA5046 or PA3471 | -
D-malate dehydrogenase (NAD) | D-Malate + NAD+ → CO2 + NADH + Pyruvate | cytosol | - | leuB [PA3118] | -
L-methionine-S-oxide reductase (trdrd) | L-Methionine S-oxide + Reduced thioredoxin → H2O + L-Methionine + Oxidized thioredoxin | cytosol | - | msrA [PA5018] | -
Phosphoadenylyl-sulfate reductase (thioredoxin). | 3'-Phosphoadenylyl sulfate + Reduced thioredoxin ⇌ 2 H+ + Adenosine 3',5'-bisphosphate + Sulfite + Oxidized thioredoxin | cytosol | - | cysH [PA1756] | -
mannitol 2-dehydrogenase | D-Mannitol + NAD+ ⇌ D-Fructose + H+ + NADH | cytosol | - | mtlD [PA2342] | -
fructokinase | ATP + D-Fructose → ADP + D-Fructose 6-phosphate + H+ | cytosol | - | mtlZ [PA2344] | -
transaldolase | Glyceraldehyde 3-phosphate + Sedoheptulose 7-phosphate ⇌ D-Erythrose 4-phosphate + D-Fructose 6-phosphate | cytosol | - | tal [PA2796] | -
3-deoxy-D-arabino-heptulosonate 7-phosphate synthetase | D-Erythrose 4-phosphate + H2O + Phosphoenolpyruvate → 2-Dehydro-3-deoxy-D-arabino-heptonate 7-phosphate + Phosphate | cytosol | - | PA1750 or PA2943 | -
NADH dehydrogenase (ubiquinone-8 ) | H+ + NADH + Ubiquinone-8 → NAD+ + Ubiquinol-8 | cytosol | - | ndh [PA4538] or PA4975 | -
NADPH quinone oxidoreductase | H+ + NADPH + Ubiquinone-8 → NADP+ + Ubiquinol-8 | cytosol | - | PA4975 | -
nicotinate-nucleotide adenylyltransferase | ATP + H+ + Nicotinate D-ribonucleotide → Deamino-NAD+ + Diphosphate | cytosol | - | nadD [PA4006] | -
NAD synthase | ATP + Deamino-NAD+ + L-Glutamine + H2O → AMP + L-Glutamate + H+ + NAD+ + Diphosphate | cytosol | - | nadE [PA4920] | -
nitric-oxide reductase | 2 Nitric oxide + Ubiquinol-8 → H2O + Nitrous oxide + Ubiquinone-8 | cytosol | - | norB [PA0524] and norC [PA0523] | -
nitrous-oxide reductase precursor | Nitrous oxide + Ubiquinol-8 → H2O + N2 + Ubiquinone-8 | cytosol | - | nosZ [PA3392] | -
purine nucleosidase (adenosine) | Adenosine + H2O → Adenine + D-Ribose | cytosol | - | nuh [PA0143] | -
purine nucleosidase (inosine) | H2O + Inosine → Hypoxanthine + D-Ribose | cytosol | - | nuh [PA0143] | -
xanthine dehydrogenase | H2O + Hypoxanthine + NAD+ → H+ + NADH + Xanthine | cytosol | - | xdhB [PA1523] or xdhA [PA1524] | -
4-hydroxybenzoate 3-monooxygenase | 4-Hydroxybenzoate + H+ + NADPH + O2 → 3,4-Dihydroxybenzoate + H2O + NADP+ | cytosol | - | pobA [PA0247] | -
Protocatechuate 3,4-dioxygenase | 3,4-Dihydroxybenzoate + O2 → 3-Carboxy-cis,cis-muconate + 2 H+ | cytosol | - | pcaG [PA0154] and pcaH [PA0153] | -
1-(5-phosphoribosyl)-5-[(5-phosphoribosylamino)methylideneamino)imidazole-4-carboxamide isomerase (irreversible) | 1-(5-Phosphoribosyl)-5-[(5-phosphoribosylamino)methylideneamino]imidazole-4-carboxamide → 5-[(5-phospho-1-deoxyribulos-1-ylamino)methylideneamino]-1-(5-phosphoribosyl)imidazole-4-carboxamide | cytosol | - | hisA [PA5141] | -
Proline dehydrogenase | FAD + H2O + L-Proline → FADH2 + L-Glutamate 5-semialdehyde | cytosol | - | putA [PA0782] | -
L-glutamate 5-semialdehyde dehydrogenase | L-Glutamate 5-semialdehyde + H2O + NAD+ → L-Glutamate + 2 H+ + NADH | cytosol | - | putA [PA0782] | -
quinoprotein glucose dehydrogenase | D-Glucose + Ubiquinone-8 → D-Glucono-1,5-lactone + Ubiquinol-8 | cytosol | - | gcd [PA2290] | -
quinone oxidoreductase | NADPH + Ubiquinone-8 → NADP+ + semiquinone-8 | cytosol | - | qor [PA0023] | -
3,4 Dihydroxy-2-butanone-4-phosphate synthase | alpha-D-Ribose 5-phosphate → 3,4-dihydroxy-2-butanone 4-phosphate + Formate + H+ | cytosol | - | ribB [PA4054] | -
sarcosine oxidase | H2O + O2 + Sarcosine → Formaldehyde + Glycine + Hydrogen peroxide | cytosol | - | soxA [PA5418] and soxB [PA5416] and soxD [PA5417] and soxG [PA5419] | -
aldehyde dehydrogenase (formaldehyde, NAD) | Formaldehyde + H2O + NAD+ → Formate + 2 H+ + NADH | cytosol | - | fdhA [PA5421] | -
Selenophosphate synthase | ATP + H2O + Selenide ⇌ AMP + Phosphate + Selenophosphate | cytosol | - | selD [PA1642] | -
superoxide dismutase | 2 H+ + 2 Superoxide → Hydrogen peroxide + O2 | cytosol | - | sodB [PA4366] or sodM [PA4468] | -
Spermidine dehydrogenase | FAD + H2O + Spermidine → 1,3-Diaminopropane + 4-Aminobutanal + FADH2 | cytosol | - | spdH [PA3713] | -
4-aminobutanoate cyclization reaction | 4-Aminobutanal → 1-pyrroline + H2O + H+ | cytosol | - | - | -
1-pyrroline dehydrogenase | 1-pyrroline + 2 H2O + NAD+ → 4-Aminobutanoate + H+ + NADH | cytosol | - | betB [PA5373] | -
NAD transhydrogenase | NAD+ + NADPH → NADH + NADP+ | cytosol | - | pntAA [PA0195] and pntB [PA0196] | -
NAD-dependent threonine 4-phosphate dehydrogenase | NAD+ + O-Phospho-4-hydroxy-L-threonine → 2-Amino-3-oxo-4-phosphonooxybutyrate + H+ + NADH | cytosol | - | pdxA [PA0593] | -
thymidine-triphosphatase irreversible | dTTP + H2O → dTDP + H+ + Phosphate | cytosol | - | hisE [PA5067] | -
thiamine-phosphate kinase | ATP + Thiamin monophosphate ⇌ ADP + Thiamine diphosphate | cytosol | - | thiL [PA4051] | -
maltose alpha-D-glucosyltransferase; | Maltose → Trehalose | cytosol | - | PA2152 | -
2,4-dienoyl-CoA reductase (C10) | H+ + NADPH + trans,trans-2,3,4,5-tetradehydroacyl-CoA (C10) ⇌ NADP+ + Trans-2,3-didehydroacyl-CoA (C10) | cytosol | - | fadH2 [PA4814] or fadH1 [PA3092] | -
2,4-dienoyl-CoA reductase (C8) | H+ + NADPH + trans,trans-2,3,4,5-tetradehydroacyl-CoA (C8) ⇌ NADP+ + Trans-2,3-didehydroacyl-CoA (C8) | cytosol | - | fadH1 [PA3092] or fadH2 [PA4814] | -
UDP-N-acetyl fucosamine synthase | H+ + NADPH + UDP-N-acetyl-D-galactosamine → H2O + NADP+ + UDP-N-acetyl fucosamine | cytosol | - | wbpB [PA3158] and wbpK [PA3146] | -
Fuc2NAc-PP-undecap synthesis | UDP-N-acetyl fucosamine + Undecaprenyl phosphate → Fuc2NAc-PP-Undecaprenyl + UMP | cytosol | - | wbpL [PA3145] | -
Man(2NAc3NAc)A-(beta1,3)-Fuc2NAc-PP-undecap synthesis | UDP-N-acetyl-D-mannosamine (2NAc(CH3C=NH)) acid + Fuc2NAc-PP-Undecaprenyl → Man(2NAc3NAc)A-(beta1,3)-Fuc2NAc-PP-Undecaprenyl + UMP | cytosol | - | wbpJ [PA3147] | -
Man(2NAc3N)(3,-CH3C=NH)A-(beta1,4)-Man(2NAc3NAc)A-(beta1,3)-Fuc2NAc-PP-undecap synthesis | UDP-N-acetyl-D-manosamine (2NAc3NAc) acid + Man(2NAc3NAc)A-(beta1,3)-Fuc2NAc-PP-Undecaprenyl → Man(2NAc3N)(3,-CH3C=NH)A-(beta1,4)-Man(2NAc3NAc)A-(beta1,3)-Fuc2NAc-PP-Undecaprenyl + UMP | cytosol | - | wbpH [PA3149] | -
demand_Man(2NAc3N)(3,-CH3C=NH)A-(beta1,4)-Man(2NAc3NAc)A-(beta1,3)-Fuc2NAc-PP-Undecaprenyl | Man(2NAc3N)(3,-CH3C=NH)A-(beta1,4)-Man(2NAc3NAc)A-(beta1,3)-Fuc2NAc-PP-Undecaprenyl → Undecaprenyl diphosphate | cytosol | - | - | - Closed in the default model.
UDP-N-acetyl-mannosamine aminase | Ammonium + UDP-N-acetyl-D-mannosamine → H+ + UDP-N-acetyl-D-mannosamine-3-N | cytosol | - | wbpE [PA3155] | -
UDP-N-acetyl-mannosamine-3-N dehydrogenase | UDP-N-acetyl-D-mannosamine-3-N → H+ + UDP-N-acetyl-D-mannosamine (2NAc3N) acid | cytosol | - | wbpA [PA3159] | -
UDP-N-acetyl-mannosamine (2NAc3N) acid (CH3C=NH) addase | UDP-N-acetyl-D-mannosamine (2NAc3N) acid → UDP-N-acetyl-D-mannosamine (2NAc(CH3C=NH)) acid | cytosol | - | - | -
UDP-N-acetyl-mannosamine (2NAc3N) acid acetylase | Acetyl-ACP + UDP-N-acetyl-D-mannosamine (2NAc3N) acid → acyl carrier protein + UDP-N-acetyl-D-manosamine (2NAc3NAc) acid | cytosol | - | PA3157 or wbpD [PA3156] | -
undecaprenol kinase | ATP + Undecaprenol → ADP + H+ + Undecaprenyl phosphate | cytosol | - | bacA [PA1959] | -
GlcNac-pyrophosphorylundecaprenol synthesis | UDP-N-acetyl-D-glucosamine + Undecaprenyl phosphate → N-acetylglucosamine pyrophosphorylundecaprenol + UMP | cytosol | - | wbpL [PA3145] | -
Rha-(a1,3)-GlcNac-pyrophosphorylundecaprenol synthesis | GDP-D-rhamnose + N-acetylglucosamine pyrophosphorylundecaprenol → Rha-(alpha1,3)-N-acetylglucosamine pyrophosphorylundecaprenol + UMP | cytosol | - | wbpZ [PA5447] | -
Rha-(a1,3)-Rha-(a1,3)-Rha-(a1,3)-GlcNac-pyrophosphorylundecaprenol synthesis | 2 GDP-D-rhamnose + Rha-(alpha1,3)-N-acetylglucosamine pyrophosphorylundecaprenol → 2 GMP + Rha-(a1,3)-Rha-(a1,3)-Rha-(a1,3)-N-acetylglucosamine pyrophosphorylundecaprenol | cytosol | - | wbpY [PA5448] | -
A-band O-antigen synthesis | GDP-D-rhamnose + Rha-(a1,3)-Rha-(a1,3)-Rha-(a1,3)-N-acetylglucosamine pyrophosphorylundecaprenol → GMP + Rha-(a1,2)-Rha-(a1,3)-Rha-(a1,3)-Rha-(a1,3)-N-acetylglucosamine pyrophosphorylundecaprenol | cytosol | - | wbpX [PA5449] | -
demand_Rha-(a1,2)-Rha-(a1,3)-Rha-(a1,3)-Rha-(a1,3)-N-acetylglucosamine pyrophosphorylundecaprenol | Rha-(a1,2)-Rha-(a1,3)-Rha-(a1,3)-Rha-(a1,3)-N-acetylglucosamine pyrophosphorylundecaprenol → Undecaprenyl diphosphate | cytosol | - | - | - Closed in the default model.
4a-hydroxytetrahydrobiopterin dehydratase; | 4a-hydroxytetrahydrobiopterin ⇌ 6,7-Dihydrobiopterin + H2O | cytosol | - | phhB [PA0871] | -
NADPH:6,7-dihydropteridine oxidoreductase | 6,7-Dihydrobiopterin + H+ + NADPH → NADP+ + Tetrahydrobiopterin | cytosol | - | - | -
phenylalanine 4-monooxygenase | O2 + L-Phenylalanine + Tetrahydrobiopterin → 4a-hydroxytetrahydrobiopterin + L-Tyrosine | cytosol | - | phhA [PA0872] | -